Ligulatin B
KEGG compound C09494
Also called: Incanin

Properties:
Formula: C17H22O5
Exact mass: 306.1467
Mol weight: 306.35

Classification:
Phytochemical compounds > Terpenoids > Sesquiterpenoids (C15) > Pseudoguaianolide

Cross-references:
CAS: 31299-06-6
PubChem: 11685
ChEBI: 6459
KNApSAcK: C00003316
J-GLOBAL: J19.013F
